DIP2 (SGD:S000004119)
GO-CAM causal activity model. Organism: Saccharomyces cerevisiae S288C.

Annotated activities:
- DIP2 has U3 snoRNA binding [direct assay: PMID 12068309]
- DIP2 acts in endonucleolytic cleavage in ITS1 to separate SSU-rRNA from 5.8S rRNA and LSU-rRNA from tricistronic rRNA transcript (SSU-rRNA, 5.8S rRNA, LSU-rRNA) [mutant phenotype: PMID 15489292]
- DIP2 acts in endonucleolytic cleavage in 5'-ETS of tricistronic rRNA transcript (SSU-rRNA, 5.8S rRNA, LSU-rRNA) [mutant phenotype: PMID 15489292]
- DIP2 acts in maturation of SSU-rRNA from tricistronic rRNA transcript (SSU-rRNA, 5.8S rRNA, LSU-rRNA) [mutant phenotype: PMID 12068309]
- DIP2 acts in endonucleolytic cleavage to generate mature 5'-end of SSU-rRNA from (SSU-rRNA, 5.8S rRNA, LSU-rRNA) [mutant phenotype: PMID 15489292]
Other statements:
- DIP2 (located in nucleolus) [direct assay: PMID 12068309]
- DIP2 (part of 90S preribosome) [high throughput direct assay: PMID 12150911]
- DIP2 (part of Pwp2p-containing subcomplex of 90S preribosome) [direct assay: PMID 15231838]
- DIP2 (part of small-subunit processome) [direct assay: PMID 12068309]